fatty acid biosynthesis (plant mitochondria)

Organism: Arabidopsis thaliana
Source: AraCyc 15.0

Identifier: PWY-6799
Pathway class: Fatty Acid Biosynthesis
Evidence: experimental
References: PMID 14660674, 10671542

Summary:
In plants, the major site for fatty acid biosynthesis is plastids. However it is known that mitochondria of eukaryotes are also capable of de novo fatty acid biosynthesis. For example, synthesis of fatty acyl-ACP from labeled malonate was detected in isolated mitochondria from pea [PMID 10671542], and from Neurospora [PMID 2137086].

The plant mitochondrial pathway differs from the plastidic pathway. First, in the mitochondrial pathway, malonate, not acetyl-CoA, is the sole precursor of fatty acids, although the source of malonate is still poorly understood [PMID 10671542]. Second, malonyl-ACP serves as both the primer and donor substrates for de novo fatty acid synthesis [PMID 14660674]. Third, there is only one condensing enzyme involved in the mitochondrial pathway. In contrast to the three condensing enzymes in the plastids, KASIII, KASI and KASII, where each carry out the initial condensation, elongation from C4 to C16, and the elongation from C16 to C18 reactions, respectively, the mitochondrial condensing enzyme carries out both the priming and all the elongating reactions [PMID 14660674]. 

The biological role of the mitochondrial pathway is not entirely clear. One role is to provide octanoyl-ACP for the biosynthesis of lipoate, an important sulfur-containing cofactor of a number of enzymes such as glycine decarboxylase complex and pyruvate dehydrogenase [PMID 10671542]. Another role is likely to provide fatty acyl chains for the synthesis of cardiolipin, a lipid unique to mitochondrial membranes. 

The pathway does not appear to operate in grasses (Poaceae) [PMID 12972648].

Reactions in order:
1. malonate + coenzyme A + ATP => malonyl-CoA + AMP + diphosphate (EC 6.2.1; RXN-12359)
   no enzyme is linked to this step in the database
2. a soluble [acyl-carrier protein] + malonyl-CoA => a malonyl-[acp] + coenzyme A (EC 2.3.1.86, 2.3.1.85, 2.3.1.39; MALONYL-COA-ACP-TRANSACYL-RXN)
   enzyme: [acyl-carrier-protein] S-malonyltransferase, encoded by AT2G30200.1; evidence: computational
3. malonate + a soluble [acyl-carrier protein] + ATP => a malonyl-[acp] + AMP + diphosphate (EC 6.2.1; RXN-12360)
   no enzyme is linked to this step in the database
4. 2 malonyl-[acp] + 2 H+ => an acetoacetyl-[acp] + 2 CO2 + a soluble [acyl-carrier protein] (EC 2.3.1; RXN-12361)
   enzyme: β-ketoacyl-ACP synthase, encoded by AT2G04540.1; inhibited by cerulenin; evidence: experimental, PMID 14660674. Note: The soluble mitochondrial condensing enzyme carries out both the priming and all the elongating reactions [PMID 14660674]. Using labeled malonyl-CoA, fatty acyl-ACPs up to chain length 18 were detected in the in vitro enzyme assay.
   follows step 2

Genes (2): EMB3147, AT2G04540
